Candidate Homo sapiens genes, from OCR of the figure and alias matching: IS1, TH, PLTP

Caption: Integrated “-omics” analysis reveals global metabolic changes. (A) Cross-correlation analysis of identified proteins and metabolites from plasma samples. (B) PPI analysis of plasma proteomics findings. Note that PPAR pathway is now listed as one of the top pathways. Circular nodes represent the identified up- (red) and down-regulated (green) proteins, square nodes represent the KEGG pathway terms, and pentagonal nodes represent the identified metabolites. Solid or dashed grey lines between the molecules indicate the interaction with bigger and smaller confidence scores, respectively. (C) KEGG mapping tools were used to integrate the proteomics and metabolomics data sets into the human metabolic reference map (hsa01100). Red and blue represent up- and down-regulated, respectively. Lines represent reactions regulated by differentially expressed proteins and dots represent metabolites. Blue shading over lipid metabolism, galactose metabolism, nucleotide metabolism, and energy metabolism serve to highlight pathways that are highly represented. PPI, protein-protein interaction; PPAR, peroxisome proliferator-activated receptor; KEGG, Kyoto Encyclopedia of Genes and Genomes.
Paper: Biomarkers and key pathways in atrial fibrillation associated with mitral valve disease identified by multi-omics study. Ming-Yang Li, et al. Ann Transl Med. 2021 Mar;9(5):393. PMC8033373, F4
Pathway figure: Biomarkers and key pathways in atrial fibrillation associated with mitral valve disease identified by multi-omics study
